Curated chemical-gene interactions, Comparative Toxicogenomics Database (part 2 of 2)
Organism: Rattus norvegicus

- [Desoxycorticosterone Acetate co-treated with Sodium Chloride, Dietary co-treated with the compound] results in decreased expression of UMOD mRNA (PMID 22228705)

Effects on cell and tissue processes:
- Cholecalciferol deficiency inhibits the reaction [[the compound results in increased amino acid export across plasma membrane] which results in increased secretion of gamma-Aminobutyric Acid], in Cerebral Cortex, Synaptosomes (PMID 30367913)
- Dronabinol promotes the reaction [[the compound results in increased amino acid export across plasma membrane] which results in increased secretion of D-Aspartic Acid], in Hippocampus, Synaptosomes (PMID 27422357)
- the compound results in increased amino acid export across plasma membrane, in Cerebral Cortex, Synaptosomes (PMID 30367913)
- the compound results in increased amino acid export across plasma membrane, in Hippocampus, Synaptosomes (PMID 27422357)
- [the compound results in increased amino acid export across plasma membrane] which results in increased secretion of D-Aspartic Acid, in Hippocampus, Synaptosomes (PMID 27422357)
- [the compound results in increased amino acid export across plasma membrane] which results in increased secretion of gamma-Aminobutyric Acid, in Cerebral Cortex, Synaptosomes (PMID 30367913)
- Bucladesine inhibits the reaction [the compound deficiency results in increased apoptotic process], in Cerebellar Cortex, Neurons, Cells, Cultured (PMID 9630648)
- Dactinomycin inhibits the reaction [the compound deficiency results in increased apoptotic process], in Cerebellar Cortex, Neurons, Cells, Cultured (PMID 9630648)
- the compound deficiency results in increased apoptotic process, in Cerebellar Cortex, Neurons, Cells, Cultured (PMID 9630648)
- S-Adenosylmethionine inhibits the reaction [the compound deficiency results in increased apoptotic process], in Cerebellar Cortex, Neurons, Cells, Cultured (PMID 9630648)
- Spermine inhibits the reaction [the compound deficiency results in increased apoptotic process], in Cerebellar Cortex, Neurons, Cells, Cultured (PMID 9630648)
- the compound results in increased blood circulation, in Meningeal Arteries (PMID 25077949)
- the compound affects calcium ion homeostasis, in Pancreas, Cell Line (PMID 23530660)
- lappaconitine inhibits the reaction [the compound results in increased glutamate secretion], in Cerebral Cortex, Synaptosomes (PMID 35643327)
- the compound results in increased glutamate secretion, in Cerebral Cortex, Synaptosomes (PMID 33621091, 35643327)
- typhaneoside inhibits the reaction [the compound results in increased glutamate secretion], in Cerebral Cortex, Synaptosomes (PMID 33621091)
- 2-(4-(2-carboxyethyl)phenethylamino)-5'-N-ethylcarboxamidoadenosine promotes the reaction [ADORA2A protein promotes the reaction [the compound results in increased glutamate secretion, neurotransmission]], in Corpus Striatum, Synaptosomes (PMID 26526685)
- 2-(4-(2-carboxyethyl)phenethylamino)-5'-N-ethylcarboxamidoadenosine promotes the reaction [the compound results in increased glutamate secretion, neurotransmission], in Corpus Striatum, Synaptosomes (PMID 26526685)
- (3R)-((2,3-dihydro-5-methyl-3-((4-morpholinyl)methyl)pyrrolo-(1,2,3-de)-1,4-benzoxazin-6-yl)(1-naphthalenyl))methanone inhibits the reaction [ADORA2A protein promotes the reaction [the compound results in increased glutamate secretion, neurotransmission]], in Corpus Striatum, Synaptosomes (PMID 26526685)
- (3R)-((2,3-dihydro-5-methyl-3-((4-morpholinyl)methyl)pyrrolo-(1,2,3-de)-1,4-benzoxazin-6-yl)(1-naphthalenyl))methanone inhibits the reaction [the compound results in increased glutamate secretion, neurotransmission], in Corpus Striatum, Synaptosomes (PMID 26526685)
- ADORA2A protein promotes the reaction [the compound results in increased glutamate secretion, neurotransmission], in Corpus Striatum, Synaptosomes (PMID 26526685)
- the compound results in increased glutamate secretion, neurotransmission, in Corpus Striatum, Synaptosomes (PMID 26526685)
- ZM 241385 inhibits the reaction [(3R)-((2,3-dihydro-5-methyl-3-((4-morpholinyl)methyl)pyrrolo-(1,2,3-de)-1,4-benzoxazin-6-yl)(1-naphthalenyl))methanone inhibits the reaction [the compound results in increased glutamate secretion, neurotransmission]], in Corpus Striatum, Synaptosomes (PMID 26526685)
- ZM 241385 inhibits the reaction [ADORA2A protein promotes the reaction [the compound results in increased glutamate secretion, neurotransmission]], in Corpus Striatum, Synaptosomes (PMID 26526685)
- the compound results in decreased histone H3-K4 dimethylation, in Brain (PMID 20211609)
- the compound results in decreased histone H3-K4 methylation, in Brain (PMID 20211609)
- the compound results in increased histone H3-K9 dimethylation, in Brain (PMID 20211609)
- the compound inhibits the reaction [N-(3-oxododecanoyl)homoserine lactone results in increased membrane hyperpolarization], in Thymocytes (PMID 29427588)
- 1,3-dipropyl-8-cyclopentylxanthine inhibits the reaction [Cyclic AMP promotes the reaction [the compound results in increased muscle contraction]], in Vas Deferens (PMID 39151807)
- 1,3-dipropyl-8-cyclopentylxanthine inhibits the reaction [the compound results in increased muscle contraction], in Vas Deferens (PMID 39151807)
- 8-Bromo Cyclic Adenosine Monophosphate inhibits the reaction [the compound results in increased muscle contraction], in Vas Deferens (PMID 39151807)
- 9-chloro-2-(2-furyl)-(1,2,4)triazolo(1,5-c)quinazolin-5-imine inhibits the reaction [Cyclic AMP promotes the reaction [the compound results in increased muscle contraction]], in Vas Deferens (PMID 39151807)
- 9-chloro-2-(2-furyl)-(1,2,4)triazolo(1,5-c)quinazolin-5-imine inhibits the reaction [the compound results in increased muscle contraction], in Vas Deferens (PMID 39151807)
- Adenosine promotes the reaction [the compound results in increased muscle contraction], in Vas Deferens (PMID 39151807)
- alpha,beta-methyleneadenosine 5'-diphosphate inhibits the reaction [Cyclic AMP promotes the reaction [the compound results in increased muscle contraction]], in Vas Deferens (PMID 39151807)
- alpha,beta-methyleneadenosine 5'-diphosphate inhibits the reaction [the compound results in increased muscle contraction], in Vas Deferens (PMID 39151807)
- Cyclic AMP promotes the reaction [the compound results in increased muscle contraction], in Vas Deferens (PMID 39151807)
- the compound results in increased muscle contraction, in Vas Deferens (PMID 39151807)
- the compound deficiency results in increased negative regulation of calcium ion transmembrane transport via high voltage-gated calcium channel, in Cerebellar Cortex, Interneurons, Cells, Cultured (PMID 15686499)
- the compound deficiency inhibits the reaction [linsidomine results in increased negative regulation of cytosolic calcium ion concentration], in Cerebellar Cortex, Interneurons, Cells, Cultured (PMID 15686499)
- dimemorfan promotes the reaction [the compound results in increased positive regulation of acetylcholine secretion, neurotransmission], in Hippocampus (PMID 15081388)
- Haloperidol inhibits the reaction [dimemorfan promotes the reaction [the compound results in increased positive regulation of acetylcholine secretion, neurotransmission]], in Hippocampus (PMID 15081388)
- Haloperidol inhibits the reaction [SK&F 10047 promotes the reaction [the compound results in increased positive regulation of acetylcholine secretion, neurotransmission]], in Hippocampus (PMID 15081388)
- the compound results in increased positive regulation of acetylcholine secretion, neurotransmission, in Hippocampus (PMID 15081388)
- SK&F 10047 promotes the reaction [the compound results in increased positive regulation of acetylcholine secretion, neurotransmission], in Hippocampus (PMID 15081388)
- bisphenol A inhibits the reaction [the compound results in increased positive regulation of artery smooth muscle contraction], in Aorta (PMID 30298846)
- the compound results in increased positive regulation of artery smooth muscle contraction, in Aorta (PMID 30298846)
- Dieldrin inhibits the reaction [the compound results in increased positive regulation of cytosolic calcium ion concentration], in PC12 Cells (PMID 28774849)
- enilconazole inhibits the reaction [the compound results in increased positive regulation of cytosolic calcium ion concentration], in PC12 Cells (PMID 28774849)
- Hexachlorocyclohexane inhibits the reaction [the compound results in increased positive regulation of cytosolic calcium ion concentration], in PC12 Cells (PMID 28774849)
- linsidomine inhibits the reaction [the compound results in increased positive regulation of cytosolic calcium ion concentration], in Cerebellar Cortex, Interneurons, Cells, Cultured (PMID 15686499)
- the compound results in increased positive regulation of cytosolic calcium ion concentration, in Cerebellar Cortex, Interneurons, Cells, Cultured (PMID 15686499)
- the compound results in increased positive regulation of cytosolic calcium ion concentration, in Ganglia, Spinal, Sensory Receptor Cells, Cells, Cultured (PMID 29054683)
- the compound results in increased positive regulation of cytosolic calcium ion concentration, in PC12 Cells (PMID 28774849)
- Rotenone inhibits the reaction [the compound results in increased positive regulation of cytosolic calcium ion concentration], in PC12 Cells (PMID 28774849)
- 3-dinitrobenzene inhibits the reaction [the compound results in increased positive regulation of membrane depolarization], in Neurons, Cells, Cultured (PMID 26769196)
- 6-Cyano-7-nitroquinoxaline-2,3-dione inhibits the reaction [the compound results in increased positive regulation of membrane depolarization], in Cerebellar Cortex, Neurons (PMID 30769291)
- Dizocilpine Maleate inhibits the reaction [the compound results in increased positive regulation of membrane depolarization], in Cerebellar Cortex, Neurons (PMID 30769291)
- the compound results in increased positive regulation of membrane depolarization, in Neurons, Cells, Cultured (PMID 26769196)
- the compound results in increased positive regulation of norepinephrine secretion, in PC12 Cells (PMID 21596853)
- citronellol inhibits the reaction [the compound results in increased positive regulation of small intestine smooth muscle contraction], in Ileum (PMID 24459472)
- geraniol inhibits the reaction [the compound results in increased positive regulation of small intestine smooth muscle contraction], in Ileum (PMID 24459472)
- Loperamide inhibits the reaction [the compound results in increased positive regulation of small intestine smooth muscle contraction], in Ileum (PMID 24459472)
- Oils, Volatile inhibits the reaction [the compound results in increased positive regulation of small intestine smooth muscle contraction], in Ileum (PMID 24459472)
- the compound results in increased positive regulation of small intestine smooth muscle contraction, in Ileum (PMID 24459472)
- manganese chloride inhibits the reaction [the compound results in increased positive regulation of synaptic vesicle exocytosis], in Basal Ganglia, Neurons, Cells, Cultured (PMID 29289693)
- the compound results in increased positive regulation of synaptic vesicle exocytosis, in Basal Ganglia, Neurons, Cells, Cultured (PMID 29289693)
- SNCA protein promotes the reaction [manganese chloride inhibits the reaction [the compound results in increased positive regulation of synaptic vesicle exocytosis]], in Basal Ganglia, Neurons, Cells, Cultured (PMID 29289693)
- [Desoxycorticosterone Acetate co-treated with Sodium Chloride, Dietary co-treated with the compound] affects positive regulation of systemic arterial blood pressure, in Tail, Arteries (PMID 22228705)
- Calcium Chloride promotes the reaction [the compound results in increased positive regulation of vasoconstriction], in Aorta (PMID 27131411)
- crocin inhibits the reaction [Diazinon inhibits the reaction [the compound results in increased positive regulation of vasoconstriction]], in Aorta (PMID 24392635)
- Diazinon inhibits the reaction [the compound results in increased positive regulation of vasoconstriction], in Aorta (PMID 24392635)
- geraniol inhibits the reaction [Calcium Chloride promotes the reaction [the compound results in increased positive regulation of vasoconstriction]], in Aorta (PMID 27131411)
- geraniol inhibits the reaction [the compound results in increased positive regulation of vasoconstriction], in Aorta (PMID 27131411)
- LEPR gene mutant form promotes the reaction [the compound results in increased positive regulation of vasoconstriction], in Pulmonary Artery (PMID 30689673)
- the compound results in increased positive regulation of vasoconstriction, in Aorta (PMID 24392635, 27131411)
- the compound results in increased positive regulation of vasoconstriction, in Mesenteric Arteries (PMID 23760256)
- the compound results in increased positive regulation of vasoconstriction, in Aorta, Thoracic (PMID 28987480)
- the compound results in increased positive regulation of vasoconstriction, in Pulmonary Artery (PMID 30689673)
- Vitamin E inhibits the reaction [Diazinon inhibits the reaction [the compound results in increased positive regulation of vasoconstriction]], in Aorta (PMID 24392635)
- the compound inhibits the reaction [Nicotine results in decreased regulation of blood pressure], in Kidney, Blood Vessels (PMID 18533147)
- caffeic acid inhibits the reaction [the compound results in increased smooth muscle contraction], in Myometrium (PMID 32991861)
- caffeic acid inhibits the reaction [the compound results in increased smooth muscle contraction], in Ileum (PMID 32991861)
- caffeic acid inhibits the reaction [the compound results in increased smooth muscle contraction], in Aorta (PMID 32991861)
- the compound results in increased smooth muscle contraction, in Aorta (PMID 32991861)
- the compound results in increased smooth muscle contraction, in Ileum (PMID 32991861)
- the compound results in increased smooth muscle contraction, in Myometrium (PMID 32991861)
- [the compound affects the localization of MYH4 protein] which results in increased transcription by RNA polymerase II, in PC12 Cells (PMID 29293066)
- citral inhibits the reaction [the compound results in increased uterine smooth muscle contraction], in Uterus (PMID 30447181)
- Limonene inhibits the reaction [the compound results in increased uterine smooth muscle contraction], in Uterus (PMID 30447181)
- Oils, Volatile inhibits the reaction [the compound results in increased uterine smooth muscle contraction], in Uterus (PMID 30447181)
- the compound results in increased uterine smooth muscle contraction, in Uterus (PMID 30447181)
- (2-(2',6'-dimethoxy)phenoxyethylamino)methylbenzo-1,4-dioxane inhibits the reaction [the compound results in increased vasoconstriction], in Tail, Arteries (PMID 1678717)
- 9-phenanthrol inhibits the reaction [the compound results in increased vasoconstriction], in Muscle, Skeletal, Arteries (PMID 35163382)
- 9-phenanthrol inhibits the reaction [the compound results in increased vasoconstriction], in Mesenteric Arteries (PMID 35163382)
- adenosine-3',5'-cyclic phosphorothioate inhibits the reaction [Milrinone inhibits the reaction [the compound results in increased vasoconstriction]], in Mesentery, Mesenteric Arteries (PMID 10409153)
- Bepridil inhibits the reaction [the compound results in increased vasoconstriction], in Arteries (PMID 3488222)
- [Brimonidine Tartrate co-treated with Reserpine] promotes the reaction [the compound results in increased vasoconstriction], in Tail, Arteries (PMID 1678717)
- Brimonidine Tartrate inhibits the reaction [the compound results in increased vasoconstriction], in Tail, Arteries (PMID 1678717)
- Colforsin inhibits the reaction [the compound results in increased vasoconstriction], in Mesentery, Mesenteric Arteries (PMID 10409153)
- Diltiazem inhibits the reaction [the compound results in increased vasoconstriction], in Arteries (PMID 3488222)
- Diltiazem inhibits the reaction [the compound results in increased vasoconstriction], in Aorta (PMID 28741374)
- Fructose promotes the reaction [the compound results in increased vasoconstriction], in Aorta (PMID 25268984)
- Halothane inhibits the reaction [the compound results in increased vasoconstriction], in Aorta (PMID 8001219)
- Idazoxan inhibits the reaction [[Brimonidine Tartrate co-treated with Reserpine] promotes the reaction [the compound results in increased vasoconstriction]], in Tail, Arteries (PMID 1678717)
- Idazoxan inhibits the reaction [Brimonidine Tartrate inhibits the reaction [the compound results in increased vasoconstriction]], in Tail, Arteries (PMID 1678717)
- Isoflurane inhibits the reaction [the compound results in increased vasoconstriction], in Aorta (PMID 8001219)
- Isoflurane inhibits the reaction [the compound results in increased vasoconstriction], in Aorta, Thoracic (PMID 1319121)
- Limonene inhibits the reaction [the compound results in increased vasoconstriction], in Aorta (PMID 39551421)
- Melatonin inhibits the reaction [[sodium arsenite results in increased abundance of Arsenic] promotes the reaction [the compound results in increased vasoconstriction]], in Aorta (PMID 35598369)
- Mifepristone inhibits the reaction [the compound results in increased vasoconstriction], in Aorta, Thoracic (PMID 21757059)
- Milrinone inhibits the reaction [the compound results in increased vasoconstriction], in Mesentery, Mesenteric Arteries (PMID 10409153)
- naringenin inhibits the reaction [the compound results in increased vasoconstriction], in Aorta (PMID 34411564)
- Nitroprusside inhibits the reaction [the compound results in increased vasoconstriction], in Aorta (PMID 8001219)
- [the compound co-treated with Oxygen deficiency] results in increased vasoconstriction, in Lung, Arterioles (PMID 10839955)
- the compound inhibits the reaction [nothofagin inhibits the reaction [Phenylephrine results in increased vasoconstriction]], in Kidney (PMID 32554038)
- the compound results in increased vasoconstriction, in Aorta, Thoracic (PMID 1319121, 21757059)
- the compound results in increased vasoconstriction, in Mesentery, Mesenteric Arteries (PMID 10409153)
- the compound results in increased vasoconstriction, in Mesenteric Arteries (PMID 10336522, 16216988, 17610863)
- the compound results in increased vasoconstriction, in Lung, Blood Vessels (PMID 2868457, 6387720)
- the compound results in increased vasoconstriction, in Tail, Arteries (PMID 1678717)
- the compound results in increased vasoconstriction, in Kidney (PMID 8156633)
- the compound results in increased vasoconstriction, in Iris (PMID 9457653)
- the compound results in increased vasoconstriction, in Arteries (PMID 3488222)
- the compound results in increased vasoconstriction, in Aorta (PMID 15770431, 25268984, 28741374)
- the compound results in increased vasoconstriction, in Kidney, Blood Vessels (PMID 16293681, 18533147, 2441189)
- the compound results in increased vasoconstriction, in Coronary Vessels (PMID 19535675)
- the compound results in increased vasoconstriction, in Mesenteric Artery, Superior (PMID 7498971)
- the compound results in increased vasoconstriction, in Kidney, Arterioles (PMID 7586223)
- the compound results in increased vasoconstriction, in Thoracic Arteries (PMID 30244120)
- the compound results in increased vasoconstriction, in Muscle, Skeletal, Arteries (PMID 35163382)
- Prazosin inhibits the reaction [the compound results in increased vasoconstriction], in Tail, Arteries (PMID 1678717)
- Reserpine inhibits the reaction [the compound results in increased vasoconstriction], in Tail, Arteries (PMID 1678717)
- Sertraline inhibits the reaction [the compound results in increased vasoconstriction], in Aorta (PMID 15770431)
- [sodium arsenite results in increased abundance of Arsenic] promotes the reaction [the compound results in increased vasoconstriction], in Aorta (PMID 35598369)
- soybean oil, phospholipid emulsion affects the reaction [Diltiazem inhibits the reaction [the compound results in increased vasoconstriction]], in Aorta (PMID 28741374)
- soybean oil, phospholipid emulsion inhibits the reaction [Verapamil inhibits the reaction [the compound results in increased vasoconstriction]], in Aorta (PMID 28741374)
- Verapamil inhibits the reaction [the compound results in increased vasoconstriction], in Aorta (PMID 28741374)
- Y 27632 inhibits the reaction [the compound results in increased vasoconstriction], in Kidney, Blood Vessels (PMID 16293681)
- barium chloride inhibits the reaction [the compound results in increased vasodilation], in Cerebral Cortex, Arterioles (PMID 15333429)
- Ouabain inhibits the reaction [the compound results in increased vasodilation], in Aorta (PMID 11834625)
- Ouabain inhibits the reaction [the compound results in increased vasodilation], in Mesenteric Arteries (PMID 11834625)
- Ouabain inhibits the reaction [the compound results in increased vasodilation], in Tail, Arteries (PMID 11834625)
- the compound results in increased vasodilation, in Aorta (PMID 11834625)
- the compound results in increased vasodilation, in Mesenteric Arteries (PMID 11834625)
- the compound results in increased vasodilation, in Tail, Arteries (PMID 11834625)
- the compound results in increased vasodilation, in Cerebral Cortex, Arterioles (PMID 15333429)
- the compound results in increased vein smooth muscle contraction, in Portal Vein (PMID 23296904)
- Resveratrol inhibits the reaction [the compound results in increased vein smooth muscle contraction], in Portal Vein (PMID 23296904)

Compound: Potassium Chloride (MeSH D011189)
